Kdelr1: innate immunity interactions
Curated in InnateDB. Organism: Mus musculus.

- Zfp322a interacts with Kdelr1 (physical association; Kdelr1 dna). chromatin immunoprecipitation array, embryonic stem cell line, PMID 24550733